Curated chemical-gene interactions, Comparative Toxicogenomics Database (part 11 of 18)
Organism: Homo sapiens

- [the compound binds to TF protein] which results in increased apoptotic DNA fragmentation, in Monocytes, Cells, Cultured (PMID 24998637)
- the compound results in increased apoptotic DNA fragmentation, in HeLa Cells (PMID 7688510)
- the compound results in increased apoptotic DNA fragmentation, in HL-60 Cells (PMID 12370496)
- the compound results in increased apoptotic DNA fragmentation, in Jurkat Cells (PMID 12370496)
- the compound results in increased apoptotic DNA fragmentation, in Hep G2 Cells (PMID 27780733)
- the compound results in increased apoptotic DNA fragmentation, in Lung, Cell Line, Tumor (PMID 27780733)
- the compound results in increased apoptotic DNA fragmentation, in Ovary, Cell Line, Tumor (PMID 27780733)
- the compound results in increased apoptotic DNA fragmentation, in Breast, Cell Line, Tumor (PMID 11502879)
- [2-(1-hydroxy-4-oxocyclohexa-2,5-dienyl)pyran-4-one results in increased susceptibility to the compound] which results in increased apoptotic process, in MCF-7 Cells (PMID 28987325)
- 2-(2'-(5-ethyl-3,4-diphenyl-1H-pyrazol-1-yl)biphenyl-3-yloxy)acetic acid inhibits the reaction [the compound results in increased apoptotic process], in Kidney Tubules, Proximal, Epithelial Cells, Cell Line, Transformed (PMID 39922518)
- 2-(2-amino-3-methoxyphenyl)-4H-1-benzopyran-4-one promotes the reaction [Tetradecanoylphorbol Acetate inhibits the reaction [the compound results in increased apoptotic process]], in U937 Cells (PMID 14610070)
- acetyl-aspartyl-glutamyl-valyl-aspartal inhibits the reaction [[the compound binds to TF protein] which results in increased apoptotic process], in K562 Cells (PMID 24998637)
- Acetylcysteine inhibits the reaction [BTG2 promotes the reaction [the compound results in increased apoptotic process]], in HeLa Cells (PMID 18840609)
- Acetylcysteine inhibits the reaction [the compound results in increased apoptotic process], in HeLa Cells (PMID 18840609)
- Acetylcysteine inhibits the reaction [the compound results in increased apoptotic process], in Breast, Cell Line, Tumor (PMID 11502879)
- Acetylcysteine inhibits the reaction [[the compound results in increased apoptotic process] which results in increased abundance of Hydrogen Peroxide], in HeLa Cells (PMID 18840609)
- Alendronate promotes the reaction [the compound results in increased apoptotic process], in Breast, Cell Line, Tumor (PMID 15455384)
- anacardic acid promotes the reaction [the compound results in increased apoptotic process], in Jurkat Cells (PMID 18349320)
- anacardic acid promotes the reaction [the compound results in increased apoptotic process], in Lung, Cell Line, Tumor (PMID 18349320)
- anacardic acid promotes the reaction [the compound results in increased apoptotic process], in Myeloid Cells, Cell Line, Tumor (PMID 18349320)
- anacardic acid promotes the reaction [the compound results in increased apoptotic process], in Epithelial Cells, Cell Line, Tumor (PMID 18349320)
- anacardic acid promotes the reaction [the compound results in increased apoptotic process], in Prostate, Cell Line, Tumor (PMID 18349320)
- andrographolide promotes the reaction [the compound results in increased apoptotic process], in Colon, Cell Line, Tumor (PMID 15904426)
- artenimol affects the reaction [TP53 protein mutant form inhibits the reaction [the compound results in increased apoptotic process]], in Liver, Cell Line, Tumor (PMID 31976328)
- BAG2 protein inhibits the reaction [the compound results in increased apoptotic process], in Myocytes, Cardiac, Cell Line, Transformed (PMID 39442788)
- benzyloxycarbonyl-valyl-alanyl-aspartic acid analog inhibits the reaction [the compound promotes the reaction [ABT-737 results in increased apoptotic process]], in Bone and Bones, Cell Line, Tumor (PMID 26416351)
- bisindolylmaleimide I promotes the reaction [Tetradecanoylphorbol Acetate inhibits the reaction [the compound results in increased apoptotic process]], in U937 Cells (PMID 14610070)
- bisphenol A inhibits the reaction [[Phenolsulfonphthalein deficiency co-treated with the compound deficiency] results in decreased apoptotic process], in A549 Cells (PMID 31629898)
- Bortezomib promotes the reaction [the compound results in increased apoptotic process], in Retina, Cell Line, Tumor (PMID 17898295)
- BTG2 promotes the reaction [the compound results in increased apoptotic process], in HeLa Cells (PMID 18840609)
- [BTG2 promotes the reaction [the compound results in increased apoptotic process]] which results in increased expression of SOD2, in HeLa Cells (PMID 18840609)
- Buthionine Sulfoximine promotes the reaction [the compound results in increased apoptotic process], in Breast, Cell Line, Tumor (PMID 11502879)
- catalase-polyethylene glycol inhibits the reaction [the compound promotes the reaction [BTG2 protein results in increased apoptotic process]], in HeLa Cells (PMID 18840609)
- CD40LG protein inhibits the reaction [the compound results in increased apoptotic process], in Breast, Cell Line, Tumor (PMID 16545138)
- CD40LG protein inhibits the reaction [the compound results in increased apoptotic process], in Blood, Cell Line, Tumor (PMID 16545138)
- cibinetide inhibits the reaction [the compound results in increased apoptotic process], in Hep G2 Cells (PMID 32335150)
- cibinetide inhibits the reaction [the compound results in increased apoptotic process], in Gingiva, Fibroblasts, Cell Line (PMID 32335150)
- [Clodronic Acid co-treated with the compound] results in increased apoptotic process, in Breast, Cell Line, Tumor (PMID 15455384)
- CSE1L protein promotes the reaction [the compound results in increased apoptotic process], in HT29 Cells (PMID 18377724)
- CSE1L protein promotes the reaction [the compound results in increased apoptotic process], in Breast, Cell Line, Tumor (PMID 18377724)
- CUL2 protein affects the reaction [the compound results in increased apoptotic process], in Hep G2 Cells (PMID 31645432)
- Cycloheximide affects the reaction [the compound results in increased apoptotic process], in HeLa Cells (PMID 7688510)
- Decitabine affects the reaction [[Hydrogen Peroxide results in increased cellular response to hydrogen peroxide] affects the reaction [the compound results in increased apoptotic process]], in Kidney, Cell Line, Tumor (PMID 26519223)
- Decitabine promotes the reaction [the compound results in increased apoptotic process], in Breast, Tumor Cells, Cultured (PMID 17283156)
- [[Decitabine results in increased expression of TFAP2A protein] which co-treated with the compound] results in increased apoptotic process, in Breast, Tumor Cells, Cultured (PMID 16204029)
- [Decitabine results in increased expression of TNFSF10 protein] promotes the reaction [the compound results in increased apoptotic process], in Breast, Tumor Cells, Cultured (PMID 17283156)
- Deferoxamine inhibits the reaction [Hydrogen Peroxide inhibits the reaction [the compound results in increased apoptotic process]], in Cell Line, Tumor (PMID 10891466)
- diallyl trisulfide promotes the reaction [the compound results in increased apoptotic process], in Bone and Bones, Cell Line, Tumor (PMID 24788927)
- [Disulfiram co-treated with cupric chloride co-treated with the compound] results in increased apoptotic process, in HL-60 Cells (PMID 21911303)
- the compound affects apoptotic process, in A549 Cells (PMID 35218280)
- the compound affects the reaction [Bortezomib results in increased apoptotic process], in B-Lymphocytes (PMID 15343345)
- [the compound binds to TF protein] which results in increased apoptotic process, in Erythrocytes, Cell Line, Tumor (PMID 24998637)
- [the compound binds to TF protein] which results in increased apoptotic process, in K562 Cells (PMID 24998637)
- [the compound co-treated with Bortezomib] results in increased apoptotic process, in Breast, Cell Line, Tumor (PMID 33775688)
- [the compound co-treated with CEBPB] results in increased apoptotic process, in Colon, Tumor Cells, Cultured (PMID 9359698)
- [the compound co-treated with Melatonin] results in increased apoptotic process, in Hep G2 Cells (PMID 20333787)
- [the compound co-treated with Melatonin] results in increased apoptotic process, in Caco-2 Cells (PMID 33507000)
- [the compound co-treated with Nocodazole co-treated with Hydroxyurea] affects apoptotic process, in HaCaT Cells, Cell Line, Transformed (PMID 31597699)
- [the compound co-treated with Pentoxifylline] results in increased apoptotic process, in Breast, Cell Line, Tumor (PMID 33775688)
- [the compound co-treated with Pentoxifylline] results in increased apoptotic process, in MCF-7 Cells (PMID 33775688)
- the compound promotes the reaction [ABT-737 results in increased apoptotic process], in Bone and Bones, Cell Line, Tumor (PMID 26416351)
- the compound promotes the reaction [azaspirane results in increased apoptotic process], in Blood, Cell Line, Tumor (PMID 15705788)
- the compound promotes the reaction [azaspirane results in increased apoptotic process], in Cells (PMID 15705788)
- the compound promotes the reaction [ginsenoside Rg1 results in increased apoptotic process], in Breast, Cell Line, Tumor (PMID 34783124)
- the compound promotes the reaction [Quercetin results in increased apoptotic process], in K562 Cells (PMID 25339540)
- the compound promotes the reaction [SETD7 mutant form results in increased apoptotic process], in Bone and Bones, Cell Line, Tumor (PMID 26317544)
- the compound promotes the reaction [ZH-2 compound results in increased apoptotic process], in MCF-7 Cells (PMID 26701723)
- the compound results in increased apoptotic process, in Cell Line, Tumor (PMID 10891466, 10921050)
- the compound results in increased apoptotic process, in Blood, Lymphocytes (PMID 10766178)
- the compound results in increased apoptotic process, in HeLa Cells (PMID 12970750, 18840609, 7688510)
- the compound results in increased apoptotic process, in Breast, Tumor Cells, Cultured (PMID 17283156)
- the compound results in increased apoptotic process, in Myeloid Cells, Cell Line, Tumor (PMID 16377638, 18349320)
- the compound results in increased apoptotic process, in U937 Cells (PMID 14610070, 8370474)
- the compound results in increased apoptotic process, in Jurkat Cells (PMID 18349320)
- the compound results in increased apoptotic process, in Lung, Cell Line, Tumor (PMID 18349320, 27780733)
- the compound results in increased apoptotic process, in Epithelial Cells, Cell Line, Tumor (PMID 18349320)
- the compound results in increased apoptotic process, in Prostate, Cell Line, Tumor (PMID 15455384, 18349320)
- the compound results in increased apoptotic process, in Retina, Cell Line, Tumor (PMID 17898295)
- the compound results in increased apoptotic process, in Fibroblasts, Cell Line, Tumor (PMID 20957741)
- the compound results in increased apoptotic process, in Breast, Cell Line, Tumor (PMID 11502879, 15455384, 16545138)
- the compound results in increased apoptotic process, in Bone and Bones, Cell Line, Tumor (PMID 15829011, 24788927)
- the compound results in increased apoptotic process, in Blood, Cell Line, Tumor (PMID 14701702, 16545138)
- the compound results in increased apoptotic process, in Colon, Cell Line, Tumor (PMID 15904426)
- the compound results in increased apoptotic process, in HT29 Cells (PMID 18377724)
- the compound results in increased apoptotic process, in Leukocytes, Cell Line, Tumor (PMID 16572199)
- the compound results in increased apoptotic process, in Ovary, Cell Line, Tumor (PMID 20298590, 27780733, 34856211)
- the compound results in increased apoptotic process, in Hep G2 Cells (PMID 23848338, 27780733, 31645432)
- the compound results in increased apoptotic process, in MCF-7 Cells (PMID 27163855, 31207345)
- the compound results in increased apoptotic process, in Kidney, Cell Line, Tumor (PMID 26519223)
- the compound results in increased apoptotic process, in Human Umbilical Vein Endothelial Cells (PMID 26775663)
- the compound results in increased apoptotic process, in Lung, Cell Line (PMID 29141199)
- the compound results in increased apoptotic process, in Liver, Cell Line, Tumor (PMID 29549912, 31976328)
- the compound results in increased apoptotic process, in Stomach, Cell Line, Tumor (PMID 31207347, 31843629)
- the compound results in increased apoptotic process, in Gingiva, Fibroblasts, Cell Line (PMID 32335150)
- the compound results in increased apoptotic process, in Thyroid Gland, Cell Line, Tumor (PMID 32173973, 33331091)
- the compound results in increased apoptotic process, in Caco-2 Cells (PMID 33507000)
- the compound results in increased apoptotic process, in Myocytes, Cardiac, Cell Line, Transformed (PMID 39442788)
- the compound results in increased apoptotic process, in Kidney Tubules, Proximal, Epithelial Cells, Cell Line, Transformed (PMID 39922518)
- [the compound results in increased apoptotic process] which results in increased abundance of Hydrogen Peroxide, in HeLa Cells (PMID 18840609)
- Emodin promotes the reaction [the compound results in increased apoptotic process], in Hep G2 Cells (PMID 23848338)
- epigallocatechin gallate affects the reaction [the compound affects apoptotic process], in A549 Cells (PMID 35218280)
- GCLC protein inhibits the reaction [the compound results in increased apoptotic process], in Liver, Cell Line, Tumor (PMID 29549912)
- geranylgeraniol inhibits the reaction [Zoledronic Acid promotes the reaction [the compound results in increased apoptotic process]], in Breast, Cell Line, Tumor (PMID 15455384)
- [germacrone results in increased susceptibility to the compound] which results in decreased apoptotic process, in K562 Cells (PMID 29655913)
- ginkgolide B inhibits the reaction [NR1I2 protein affects the reaction [the compound results in increased apoptotic process]], in Human Umbilical Vein Endothelial Cells (PMID 26775663)
- ginsenoside Rg1 promotes the reaction [the compound results in increased apoptotic process], in Breast, Cell Line, Tumor (PMID 34783124)
- GPX1 protein inhibits the reaction [the compound results in increased apoptotic process], in Breast, Cell Line, Tumor (PMID 11502879)
- HIF1A protein affects the reaction [IL6 protein inhibits the reaction [the compound results in increased apoptotic process]], in Breast, Cell Line, Tumor (PMID 29341321)
- Hydrogen Peroxide inhibits the reaction [the compound results in increased apoptotic process], in Cell Line, Tumor (PMID 10891466)
- [Hydrogen Peroxide results in increased cellular response to hydrogen peroxide] affects the reaction [the compound results in increased apoptotic process], in Kidney, Cell Line, Tumor (PMID 26519223)
- IL6 protein inhibits the reaction [the compound results in increased apoptotic process], in Breast, Cell Line, Tumor (PMID 29341321)
- KIF23 protein inhibits the reaction [the compound results in increased apoptotic process], in Breast, Cell Line, Tumor (PMID 34933054)
- KLF5 protein inhibits the reaction [the compound results in increased apoptotic process], in Thyroid Gland, Cell Line, Tumor (PMID 32173973)
- Loperamide promotes the reaction [the compound results in increased apoptotic process], in Breast, Cell Line, Tumor (PMID 34719826)
- Lovastatin promotes the reaction [the compound results in increased apoptotic process], in Ovary, Cell Line, Tumor (PMID 20298590)
- MAF1 protein affects the reaction [CUL2 protein affects the reaction [the compound results in increased apoptotic process]], in Hep G2 Cells (PMID 31645432)
- MAF1 protein affects the reaction [the compound results in increased apoptotic process], in Hep G2 Cells (PMID 31645432)
- Nicotine inhibits the reaction [the compound results in increased apoptotic process], in U937 Cells (PMID 8370474)
- NR1I2 protein affects the reaction [the compound results in increased apoptotic process], in Human Umbilical Vein Endothelial Cells (PMID 26775663)
- [Oleanolic Acid results in increased susceptibility to the compound] which affects apoptotic process, in Pancreas, Cell Line, Tumor (PMID 37345903)
- [Phenolsulfonphthalein deficiency co-treated with the compound deficiency] results in decreased apoptotic process, in A549 Cells (PMID 31629898)
- pyrazolanthrone inhibits the reaction [[Disulfiram co-treated with cupric chloride co-treated with the compound] results in increased apoptotic process], in HL-60 Cells (PMID 21911303)
- [Quercetin results in increased susceptibility to the compound] which results in increased apoptotic process, in K562 Cells (PMID 25339540)
- [SB 203580 co-treated with the compound] results in increased apoptotic process, in Stomach, Cell Line, Tumor (PMID 31843629)
- Tetradecanoylphorbol Acetate inhibits the reaction [the compound results in increased apoptotic process], in U937 Cells (PMID 14610070)
- TGFB1 protein inhibits the reaction [the compound promotes the reaction [ZH-2 compound results in increased apoptotic process]], in MCF-7 Cells (PMID 26701723)
- TGFB1 protein inhibits the reaction [[ZH-2 compound results in increased susceptibility to the compound] which results in increased apoptotic process], in MCF-7 Cells (PMID 26701723)
- TNFSF10 affects the reaction [Decitabine promotes the reaction [the compound results in increased apoptotic process]], in Breast, Tumor Cells, Cultured (PMID 17283156)
- TP53 protein mutant form inhibits the reaction [the compound results in increased apoptotic process], in Liver, Cell Line, Tumor (PMID 31976328)
- Tretinoin promotes the reaction [the compound results in increased apoptotic process], in Leukocytes, Cell Line, Tumor (PMID 16572199)
- [Tretinoin results in increased expression of BCL2A1 mRNA] inhibits the reaction [the compound results in increased apoptotic process], in Leukocytes, Cell Line, Tumor (PMID 16572199)
- [U 0126 co-treated with the compound] results in increased apoptotic process, in Stomach, Cell Line, Tumor (PMID 31843629)
- Vorinostat promotes the reaction [the compound results in increased apoptotic process], in Myeloid Cells, Cell Line, Tumor (PMID 16377638)
- [Vorinostat results in increased susceptibility to the compound] which results in increased apoptotic process, in Fibroblasts, Cell Line, Tumor (PMID 20957741)
- [Wortmannin co-treated with the compound] results in increased apoptotic process, in Stomach, Cell Line, Tumor (PMID 31843629)
- [XAF1 protein results in increased susceptibility to the compound] which results in increased apoptotic process, in HCT116 Cells (PMID 28507149)
- [ZH-2 compound results in increased susceptibility to the compound] which results in increased apoptotic process, in MCF-7 Cells (PMID 26701723)
- Zoledronic Acid promotes the reaction [the compound results in increased apoptotic process], in Breast, Cell Line, Tumor (PMID 15455384)
- Zoledronic Acid promotes the reaction [the compound results in increased apoptotic process], in Prostate, Cell Line, Tumor (PMID 15455384)
- the compound affects ATP biosynthetic process, in Heart, Cells, Cultured (PMID 29803840)
- the compound results in decreased ATP biosynthetic process, in Myocytes, Cardiac, Cell Line, Mitochondria (PMID 28456571)
- the compound results in decreased ATP biosynthetic process, in Stomach, Cell Line, Tumor (PMID 30840857)
- Erythropoietin inhibits the reaction [the compound results in decreased ATP biosynthetic process], in Myocytes, Cardiac, Cell Line, Mitochondria (PMID 28456571)
- SIRT1 protein affects the reaction [the compound results in decreased ATP biosynthetic process], in Myocytes, Cardiac, Cell Line, Mitochondria (PMID 28456571)
- SIRT1 protein affects the reaction [Erythropoietin inhibits the reaction [the compound results in decreased ATP biosynthetic process]], in Myocytes, Cardiac, Cell Line, Mitochondria (PMID 28456571)
- BAG2 protein inhibits the reaction [[the compound affects ATP metabolic process] which results in decreased abundance of Adenosine Triphosphate], in Myocytes, Cardiac, Cell Line, Transformed, Mitochondria (PMID 39442788)
- the compound affects ATP metabolic process, in Myocytes, Cardiac, Cell Line, Transformed (PMID 39442788)
- [the compound affects ATP metabolic process] which results in decreased abundance of Adenosine Triphosphate, in Myocytes, Cardiac, Cell Line, Transformed, Mitochondria (PMID 39442788)
- the compound results in increased autophagosome, in MCF-7 Cells (PMID 22927544)
- TP53 mutant form inhibits the reaction [the compound results in increased autophagosome], in Colon, Cell Line, Tumor (PMID 22927544)
- the compound results in increased autophagosome assembly, in Heart Ventricles, Myocytes, Cardiac, Cell Line, Mitochondria (PMID 29729358)
- BAG2 protein inhibits the reaction [the compound inhibits the reaction [Carbonyl Cyanide m-Chlorophenyl Hydrazone results in increased autophagosome organization]], in Myocytes, Cardiac, Cell Line, Transformed (PMID 39442788)
- the compound inhibits the reaction [Carbonyl Cyanide m-Chlorophenyl Hydrazone results in increased autophagosome organization], in Myocytes, Cardiac, Cell Line, Transformed (PMID 39442788)
- 2-morpholin-4-yl-6-thianthren-1-yl-pyran-4-one inhibits the reaction [the compound results in increased autophagy], in MCF-7 Cells (PMID 22927544)
- [Apigenin results in increased susceptibility to the compound] which results in decreased autophagy, in Liver, Cell Line, Tumor (PMID 29191453)
- ATG5 mutant form inhibits the reaction [the compound results in increased autophagy], in MCF-7 Cells (PMID 22927544)
- ATM mutant form inhibits the reaction [the compound results in increased autophagy], in MCF-7 Cells (PMID 22927544)
- Caffeine inhibits the reaction [the compound results in increased autophagy], in MCF-7 Cells (PMID 22927544)
- CDKN1A mutant form inhibits the reaction [the compound results in increased autophagy], in MCF-7 Cells (PMID 22927544)
- CDKN1A mutant form inhibits the reaction [the compound results in increased autophagy], in Colon, Cell Line, Tumor (PMID 22927544)
- the compound results in increased autophagy, in MCF-7 Cells (PMID 22927544)
- [MIR520B mRNA results in increased susceptibility to the compound] which results in decreased autophagy, in Liver, Cell Line, Tumor (PMID 29191453)
- TP53 mutant form inhibits the reaction [the compound results in increased autophagy], in MCF-7 Cells (PMID 22927544)
- the compound results in decreased cardiac muscle cell contraction, in Induced Pluripotent Stem Cells, Myocytes, Cardiac (PMID 25538221)
- the compound results in decreased cardiac muscle cell contraction, in Pluripotent Stem Cells, Myocytes, Cardiac (PMID 29385562)
- [voacamine results in increased susceptibility to the compound] which results in decreased cell-abiotic substrate adhesion, in Ovary, Cell Line, Tumor (PMID 34856211)
- [[Chlorpromazine results in increased response to antineoplastic agent] which results in increased susceptibility to the compound] which results in decreased cell aggregation, in Mammary Glands, Human, Cell Line, Tumor, Spheroids, Cellular (PMID 30703373)
- the compound promotes the reaction [Melatonin results in decreased cell chemotaxis], in Caco-2 Cells (PMID 33507000)
- the compound results in decreased cell chemotaxis, in Caco-2 Cells (PMID 33507000)
- [Oleanolic Acid results in increased susceptibility to the compound] which affects cell chemotaxis, in Pancreas, Cell Line, Tumor (PMID 37345903)
- Caffeine inhibits the reaction [the compound results in decreased cell cycle], in HeLa Cells (PMID 6449284)
- [Cyclosporine co-treated with the compound] results in decreased cell cycle, in Larynx, Cell Line, Tumor (PMID 7579561)
- the compound results in decreased cell cycle, in HeLa Cells (PMID 6449284, 7688510)
- the compound results in decreased cell cycle, in Breast, Cell Line, Tumor (PMID 11502879)
- GPX1 protein inhibits the reaction [the compound results in decreased cell cycle], in Breast, Cell Line, Tumor (PMID 11502879)
- [Tacrolimus co-treated with the compound] results in decreased cell cycle, in Larynx, Cell Line, Tumor (PMID 7579561)
- [Estradiol results in increased susceptibility to the compound] which results in decreased cell cycle G1/S phase transition, in MCF-7 Cells (PMID 28323900)
- [2-(4-morpholinyl)-8-phenyl-4H-1-benzopyran-4-one results in increased susceptibility to the compound] which results in increased cell death, in MCF-7 Cells (PMID 28987325)
- (5-(2,4-bis((3S)-3-methylmorpholin-4-yl)pyrido(2,3-d)pyrimidin-7-yl)-2-methoxyphenyl)methanol inhibits the reaction [N-(4-(2-amino-3-chloropyridin-4-yloxy)-3-fluorophenyl)-4-ethoxy-1-(4-fluorophenyl)-2-oxo-1,2-dihydropyridine-3-carboxamide inhibits the reaction [the compound results in increased cell death]], in Breast, Cell Line, Tumor (PMID 24444656)
- 8-((4-chlorophenyl)thio)cyclic-3',5'-AMP inhibits the reaction [the compound results in increased cell death], in Blood, Cell Line, Tumor (PMID 38042493)
- ABCB1 protein affects the reaction [the compound results in increased cell death], in Blood, Cell Line, Tumor (PMID 26564229)
- [ABCB1 protein results in decreased susceptibility to the compound] affects the reaction [withaferin A results in increased cell death], in K562 Cells (PMID 20438634)
- [ABCB1 protein results in decreased susceptibility to the compound] inhibits the reaction [Quercetin results in increased cell death], in K562 Cells (PMID 20438634)
- ABT-737 promotes the reaction [the compound results in increased cell death], in Bone and Bones, Cell Line, Tumor (PMID 26416351)
- Acetylcysteine inhibits the reaction [8-((4-chlorophenyl)thio)cyclic-3',5'-AMP inhibits the reaction [the compound results in increased cell death]], in Blood, Cell Line, Tumor (PMID 38042493)
- Acetylcysteine inhibits the reaction [the compound results in increased cell death], in Cervix Uteri, Cell Line, Tumor (PMID 25478571)
- belinostat inhibits the reaction [the compound results in increased cell death], in Cell Line, Tumor (PMID 23671600)
- Buthionine Sulfoximine promotes the reaction [the compound results in increased cell death], in Cervix Uteri, Cell Line, Tumor (PMID 25478571)
- [Cyclosporine results in increased susceptibility to the compound] which results in increased cell death, in Larynx, Cell Line, Tumor (PMID 7579561)
- Decitabine affects the reaction [[Hydrogen Peroxide results in increased cellular response to hydrogen peroxide] affects the reaction [the compound results in increased cell death]], in Kidney, Cell Line, Tumor (PMID 26519223)
- Decitabine inhibits the reaction [[Estradiol results in increased susceptibility to the compound] which results in increased cell death], in MCF-7 Cells (PMID 28323900)
- Deferoxamine inhibits the reaction [the compound results in increased cell death], in HCT116 Cells (PMID 34126102)
- dinaciclib promotes the reaction [the compound results in decreased cell death], in Brain, Cell Line, Tumor (PMID 27378523)
- [dinaciclib results in increased susceptibility to the compound] which results in decreased cell death, in Brain, Cell Line, Tumor (PMID 27378523)
- [the compound co-treated with Etoposide] results in increased cell death, in Lung, Cell Line, Tumor (PMID 2159380)
- [the compound co-treated with Tretinoin] results in increased cell death, in Cell Line, Tumor (PMID 9131769)
- the compound promotes the reaction [ABT-737 results in increased cell death], in Bone and Bones, Cell Line, Tumor (PMID 26416351)
- the compound promotes the reaction [venetoclax results in increased cell death], in Blood, Cell Line, Tumor (PMID 25373508)
- the compound results in decreased cell death, in Brain, Cell Line, Tumor (PMID 27378523)
- the compound results in increased cell death, in Brain, Cell Line, Tumor (PMID 17542780)
- the compound results in increased cell death, in Epidermis, Cell Line, Tumor (PMID 8794900)
- the compound results in increased cell death, in Lung, Cell Line, Tumor (PMID 24518598, 8794900)
- the compound results in increased cell death, in Ovary, Cell Line, Tumor (PMID 8794900)
- the compound results in increased cell death, in Osteocytes, Cell Line, Tumor (PMID 20543097)
- the compound results in increased cell death, in HL-60 Cells (PMID 12370496, 21882827, 27368152)
- the compound results in increased cell death, in Jurkat Cells (PMID 12370496)
- the compound results in increased cell death, in Cell Line, Tumor (PMID 23671600, 25333773)
- the compound results in increased cell death, in Bone and Bones, Cell Line, Tumor (PMID 26416351)
- the compound results in increased cell death, in Blood, Cell Line, Tumor (PMID 25373508, 26564229, 27099147)
- the compound results in increased cell death, in Thorax, Cell Line, Tumor (PMID 24518598)
- the compound results in increased cell death, in Larynx, Cell Line, Tumor (PMID 24518598)
- the compound results in increased cell death, in Myocytes, Cardiac, Stem Cells (PMID 26537877)
- the compound results in increased cell death, in Cervix Uteri, Cell Line, Tumor (PMID 25478571)
- the compound results in increased cell death, in HeLa Cells (PMID 25478571)
- the compound results in increased cell death, in Breast, Cell Line, Tumor (PMID 18655187, 24444656)
- the compound results in increased cell death, in Myocytes, Cardiac, Cell Line (PMID 26842497, 28456571)
- the compound results in increased cell death, in Skin, Cell Line, Tumor (PMID 27079618)
- the compound results in increased cell death, in Breast, Epithelial Cells, Cell Line (PMID 25333773)
- the compound results in increased cell death, in Prostate, Epithelial Cells, Cell Line (PMID 25333773)
- the compound results in increased cell death, in MCF-7 Cells (PMID 28323900)
- the compound results in increased cell death, in K562 Cells (PMID 27099147)
- the compound results in increased cell death, in Kidney, Cell Line, Tumor (PMID 26519223)
- the compound results in increased cell death, in Hepatocytes, Cell Line, Tumor (PMID 29968951)
- the compound results in increased cell death, in Pluripotent Stem Cells, Myocytes, Cardiac (PMID 31533062)
- the compound results in increased cell death, in HCT116 Cells (PMID 34126102)

Compound: Doxorubicin (MeSH D004317)
